# CYP11B1 (cytochrome P450 family 11 subfamily B member 1)

Organism: Homo sapiens
Source: OmniPath curated transcription factor targets

Targets, with the resources that list them (4):
- NR4A1 (nuclear receptor subfamily 4 group A member 1): KEGG
- TAS1R3 (taste 1 receptor member 3): KEGG
- PBX1 (PBX homeobox 1): KEGG
- SF1 (splicing factor 1): KEGG
